demethyllactenocin (cpd40784) in ModelSEED biochemistry

formula C37H62NO14, charge 1; SMILES CC[C@H]1OC(=O)C[C@@H](O)[C@H](C)[C@@H](O[C@@H]2O[C@H](C)[C@@H](O)[C@H]([NH+](C)C)[C@H]2O)[C@@H](CC=O)C[C@@H](C)C(=O)/C=C/C(C)=C/[C@@H]1CO[C@@H]1O[C@H](C)[C@@H](O)[C@@H](O)[C@H]1O; InChIKey QZCOVMJUGCBXHV-AVCFMDPFSA-O

Synonyms: [(2R,3R,4E,6E,9R,11R,12S,13S,14R)-12-{[3,6-dideoxy-3-(dimethylazaniumyl)-beta-D-glucopyranosyl]oxy}-2-ethyl-14-hydroxy-5,9,13-trimethyl-8,16-dioxo-11-(2-oxoethyl)oxacyclohexadeca-4,6-dien-3-yl]methyl 6-deoxy-beta-D-allopyranoside

ChEBI 76810

Formed in:
- dTDP-6-deoxy-D-allose + 5-O-beta-D-Mycaminosyltylonolide <=> H+ + dTDP + demethyllactenocin (rxn48982)
Consumed in:
- dTDP-beta-L-mycarose + demethyllactenocin <=> H+ + dTDP + Demethylmacrocin (rxn48920)